Intracellular model of GH signaling under normal and pathological conditions in Human adipocytes:
Effect of Growth Hormone on Insulin Signaling. Rita Sharma, et al. Mol Cell Endocrinol. ;518:111038-111038. PMC7606590, F1

Upon stimulation by GH binding, GHR activates Jak2. Activated Jak2 phosphorylates GHR on tyrosine residues which in turn recruit members of the STAT family of transcription factors. Additionally, Src kinase and Shc adaptor proteins are also recruited to the GHR to activate a series of signaling pathways. STATs homodimerize or heterodimerize and translocate to the nucleus to regulate an array of genes under physiological conditions. Coordinated action of STATs and other signaling pathways leads to a balanced state of physiological lipolysis to provide energy for growth, development and metabolism under normal and fasting/starvation conditions.However, chronic levels of elevated GH (as seen in patients with acromegaly) leads to activation of the Ras-Raf-MEK-ERK pathway which dominates other signaling pathways. As a result, phopshorylated ERK translocates to nucleus and phosphorylates PPARγ. Phopshorylated PPARγ is targeted for degradation leading to downregulation of anti-lipolytic genes such as FSP27 and G0S2. Sustained levels of systemic FFAs as a result of deregulated lipolysis cause lipotoxicity and pave the way for the development of insulin resistance, diabetes and related metabolic diseases.

Text mining of the figure suggests these Homo sapiens genes: JAK2, SRC, G0S2, LPL
